RHEA:85599: leukotriene A5 + H2O = leukotriene B5

Left side:
- leukotriene A5 [leukotriene A5(1−)]: CHEBI:234473; formula C20H27O3, charge -1; SMILES CC/C=C\C/C=C\C/C=C\C=C\C=C\[C@@H]1O[C@H]1CCCC(=O)[O-]
- H2O [water]: CHEBI:15377; formula H2O, charge 0; SMILES O
Right side:
- leukotriene B5 [leukotriene B5(1−)]: CHEBI:133302; formula C20H29O4, charge -1; SMILES CC/C=C\C/C=C\C[C@@H](O)/C=C/C=C/C=C\[C@@H](O)CCCC(=O)[O-]
Reaction SMILES (left to right): CC/C=C\C/C=C\C/C=C\C=C\C=C\[C@@H]1O[C@H]1CCCC(=O)[O-].[H]O[H]>>CC/C=C\C/C=C\C[C@@H](O)/C=C/C=C/C=C\[C@@H](O)CCCC(=O)[O-]
Status: approved, chemically balanced.

Enzymes curated in Swiss-Prot (7 proteins, 7 organisms):
- Homo sapiens (Human): LTA4H, Leukotriene A-4 hydrolase (P09960; physiological direction left-to-right; experimental; PMID:2996528)
- Bos taurus (Bovine): LTA4H, Leukotriene A-4 hydrolase (Q3SZH7; physiological direction left-to-right; by similarity)
- Cavia porcellus (Guinea pig): LTA4H, Leukotriene A-4 hydrolase (P19602; physiological direction left-to-right; by similarity)
- Chinchilla lanigera (Long-tailed chinchilla) (Chinchilla villidera): LTA4H, Leukotriene A-4 hydrolase (Q6S9C8; physiological direction left-to-right; by similarity)
- Mus musculus (Mouse): Lta4h, Leukotriene A-4 hydrolase (P24527; physiological direction left-to-right; by similarity)
- Rattus norvegicus (Rat): Lta4h, Leukotriene A-4 hydrolase (P30349; physiological direction left-to-right; by similarity)
- Xenopus laevis (African clawed frog): lta4h.L, Leukotriene A-4 hydrolase (Q6IP81; physiological direction left-to-right; by similarity)

Literature: PMID:2996528
